Drug: Maplirpacept (USAN/INN)
KEGG drug D12826

## Properties
  Formula: C3436H5316N912O1060S24
  Exact mass: 77082.3406
  Mol weight: 77130.05
  Type: Peptide
  Sequence: EEELQVIQPD KSVSVAAGES AILHCTVTSL IPVGPIQWFR GAGPARELIY NQKEGHFPRV TTVSESTKRE NMDFSISISN ITPADAGTYY CVKFRKGSPD TEFKSGAGTE LSVRAKPSES KYGPPCPPCP APEFLGGPSV FLFPPKPKDT LMISRTPEVT CVVVDVSQED PEVQFNWYVD GVEVHNAKTK PREEQFNSTY RVVSVLTVLH QDWLNGKEYK CKVSNKGLPS SIEKTISKAK GQPREPQVYT LPPSQEEMTK NQVSLTCLVK GFYPSDIAVE WESNGQPENN YKTTPPVLDS DGSFFLYSRL TVDKSRWQEG NVFSCSVMHE ALHNHYTQKS LSLSLGK (Disulfide bridge: 25-91, 161-221, 267-325, 126-126', 129-129', 25'-91', 161'-221', 267'-325')

## Efficacy
  Antineoplastic

## Targets
  SIRPA (CD172A)

## Pathways of the targets
  Efferocytosis (hsa04148)
  Osteoclast differentiation (hsa04380)

## Classification
  Target-based classification of drugs > Cell surface molecules and ligands > Other cell surface molecules > CD molecules > SIRPA (CD172A)

## Comment
  Treatment of advanced relapsed or refractory lymphoma or myeloma

## Cross-references
  CAS: 2631667-06-4
  PubChem: 497621239
